L-leucine biosynthesis in Dehalococcoides mccartyi (strain CBDB1)

Class: Amino-acid biosynthesis

Sub-pathway: L-leucine from 3-methyl-2-oxobutanoate
Step 3 of 4: 3-isopropylmalate dehydrogenase, gene leuB (cbdbA804), UniProt Q3ZXI7, EC 1.1.1.85
  (2R,3S)-3-isopropylmalate + NAD(+) = 4-methyl-2-oxopentanoate + CO2 + NADH [RHEA:32271]
  Cofactors: Mg(2+), Mn(2+)
  Location: Cytoplasm
  Evidence for the pathway: by sequence model
